Tcf3: innate immunity interactions
Curated in InnateDB. Organism: Mus musculus.

- Cd79a interacts with Tcf3 (physical association; Cd79a dna). unspecified method, PMID 12446773; chromatin immunoprecipitation assays, pro-B cell, PMID 19345119; chromatin immunoprecipitation assay, pro-B cell, PMID 20543837
- Complex of 291 interactors (physical association; G3bp1 rna, Mug1 rna, Sepsecs rna, Kif24 rna, Rtn3 rna, Tmem210 rna, Bpifb5 rna, Bcas1 rna, Mamld1 rna, 4933411K16Rik rna, Mfge8 rna, Tead3 rna, Cope rna, P4htm rna, Dnttip1 rna, Rab11fip2 rna, Dnajc10 rna, Src rna, Fbxo28 rna, Fstl4 rna, Mrpl15 rna, Zc3h10 rna, Mob3b rna, Mt4 rna, Bdkrb1 rna, Hmox1 rna, 6030452D12Rik rna, Ubr3 rna, Ikbke rna, Ctnna1 rna, Dcaf7 rna, Kndc1 rna, Camk1g rna, Dcaf5 rna, Hira rna, Ranbp2 rna, Kpnb1 rna, Mink1 rna, BC025446 rna, 1700019G17Rik rna, Ddx17 rna, Taar9 rna, Pgf rna, Mapk8ip2 rna, Rps2 rna, Slc25a4 rna, Chid1 rna, Slc25a1 rna, Pycrl rna, Tmprss3 rna, Gm6460 rna, Draxin rna, Tnxb rna, Fus rna, Rangap1 rna, Stk17b rna, Gtpbp6 rna, Fgfr4 rna, Miox rna, 2310061C15Rik rna, Tnrc6c rna, Nlrc5 rna, Epn1 rna, Dlst rna, Neu1 rna, Asb13 rna, Rere rna, Luc7l2 rna, Srsf1 rna, Ccnc rna, Ebf4 rna, Chd4 rna, Mknk2 rna, Hadh rna, Scarf2 rna, 2310036O22Rik rna, Acsf2 rna, Cxcr4 rna, Ddi2 rna, Mtch2 rna, Zfp692 rna, Ifngr2 rna, March6 rna, Rundc3a rna, Snhg3 rna, Kpna2 rna, Sox15 rna, BC005537 rna, Hdac10 rna, Pcsk7 rna, Npm3 rna, Pfkl rna, Gabarap rna, Serpina10 rna, Ddx51 rna, Sdk2 rna, Csnk1g2 rna, Pi4ka rna, Rnf115 rna, Sumo3 rna, Gnpat rna, Masp2 rna, Tbrg4 rna, Vamp2 rna, Sdf2l1 rna, Alg9 rna, Cth rna, Parvg rna, Tssk5 rna, Sh3rf1 rna, Zranb2 rna, Sec24c rna, Recql5 rna, Psmd6 rna, Parl rna, Rsl24d1 rna, Rnf5 rna, Mdn1 rna, Rab4b rna, Rexo1 rna, Thumpd3 rna, Atp13a2 rna, Pou2af1 rna, Timm23 rna, Chd3 rna, Tmbim6 rna, Ifrd2 rna, Srsf5 rna, Gnas rna, Smg5 rna, Hnrnpab rna, Mal rna, Pex19 rna, Srpr rna, Rnf4 rna, Olfr1163 rna, Traf2 rna, Bap1 rna, Aspa rna, Shisa5 rna, Acaca rna, Ddx50 rna, Olfr684 rna, Rbx1 rna, Coq6 rna, Dtnb rna, Eif4g1 rna, Morc2a rna, Opn5 rna, Anapc2 rna, Lrrc33 rna, Rabggtb rna, Pdia6 rna, Tcf3 rna, Glt8d1 rna, Wdr61 rna, Inhbb rna, Adnp2 rna, Ilf3 rna, Ubp1 rna, Ranbp3 rna, R3hdm1 rna, Mcm7 rna, Xrn2 rna, Hiat1 rna, Mcm4 rna, Pa2g4 rna, P2rx4 rna, Dand5 rna, Slc29a1 rna, Elovl1 rna, Ccna2 rna, Rbm38 rna, Dtymk rna, Appbp2 rna, ORF61 rna, Mef2d rna, Mkrn1 rna, Tkt rna, Ddx49 rna, Dgkz rna, Amy1 rna, Nat10 rna, Ankzf1 rna, Cabin1 rna, Ptp4a2 rna, Lactb2 rna, Pml rna, Imp3 rna, Polr2d rna, Bst2 rna, Emd rna, 2010204K13Rik rna, D4Wsu53e rna, Lrrc71 rna, Rcl1 rna, Arhgap23 rna, Ahcy rna, Bhlhe40 rna, Cyb5r1 rna, Bag3 rna, Ivns1abp rna, Lphn1 rna, Ak2 rna, Spcs3 rna, Tug1 rna, Nedd8 rna, B4galt1 rna, Pitpnm2 rna, 2410001C21Rik rna, Actc1 rna, Rasal1 rna, Rnf123 rna, TDPOZ1 rna, 1300001I01Rik rna, Xrcc6bp1 rna, Rer1 rna, Cyb5b rna, Pcnp rna, Stmn1 rna, Nup62 rna, Gna11 rna, Ncapd2 rna, Dpp7 rna, Vipas39 rna, Arfgap1 rna, Cd72 rna, Mll2 rna, Klhdc2 rna, Mll3 rna, Rmnd1 rna, 2810008D09Rik rna, Wdr77 rna, Slc35c2 rna, Tlk2 rna, Pdcd6 rna, Irf3 rna, Rgl2 rna, Rrnad1 rna, Clk1 rna, BC005624 rna, Zcchc17 rna, Fermt3 rna, Dync1li1 rna, Ing4 rna, Ace rna, Mettl22 rna, Tef rna, Dnaja3 rna, Pafah1b3 rna, Pdcd11 rna, Atp2a1 rna, Sall1 rna, Ctsa rna, Atg4d rna, Rbm6 rna, Slc25a12 rna, Psmb7 rna, Dctn2 rna, Ino80 rna, Chtop rna, Fbxl3 rna, Bmi1 rna, Csnk1d rna, Arl1 rna, Clcn4-2 rna, Tuba3a rna, Oxct1 rna, Trim25 rna, Tbc1d23 rna, Pnp rna, Mbtd1 rna, Trim11 rna, Akt3 rna, Kif1c rna, Prpsap1 rna, Smap2 rna, Larp1 rna, Olfr456 rna, Supt4h1 rna, Spata2 rna, Uhrf1bp1l rna, Sae1 rna). rna immunoprecipitation, B cell, spleen, PMID 23553835
- Complex of 3 interactors (physical association; Cr2 dna). chromatin immunoprecipitation assay, spleen, PMID 17513763; chromatin immunoprecipitation assay, b cell, spleen, PMID 17140663
- Complex of 3 interactors (physical association; Fcer2a dna). chromatin immunoprecipitation assay, spleen, PMID 17513763; chromatin immunoprecipitation assay, b cell, spleen, PMID 17140663
- Foxp3 interacts with Tcf3 (physical association). chromatin immunoprecipitation assay, T cell, PMID 21131965
- Gata2 interacts with Tcf3 (physical association; Gata2 dna, Tcf3 dna). chromatin immunoprecipitation assay, bone marrow, PMID 21186366
- Ldb1 interacts with Tcf3 (transcriptional regulation; Tcf3 dna). chromatin immunoprecipitation assay, bone marrow, PMID 21186366
- Tcf3 interacts with Tal1 (physical association; Tal1 dna, Tcf3 dna). chromatin immunoprecipitation assay, bone marrow, PMID 21186366
- Tcf3 interacts with Trac (physical association; Trac dna). chromatin immunoprecipitation assay, thymocyte, PMID 19596981
- Tcf3 physically interacts with Cdh1 (physical interaction; Cdh1 dna). electrophoretic mobility supershift assay, PMID 12508111; one hybrid, PMID 11309385; electrophoretic mobility supershift assay, PMID 11309385